leishmanolysin (EC 3.4.24.36): catalytic mechanism

Leishmania is a protozoan parasite transmitted from sandfly vector to human and other mammalian hosts causing chronic infections. It exists as extracellular promastigotes within sandflies and intracellular amastigotes within macrophage cells of mammals. Leishmanolysin is the major protein component of the Leishmania promastigote surface. It is characterised as a zinc metalloproteinase containing a glycosyl phosphatidyl inositol membrane anchor. It is an endopeptidase cleaving a variety of substrate. Its role in the life cycle Leishmania remains to be established.
Reference protein: Leishmanolysin, gp63 (P08148) of Leishmania major
Reaction: water (CHEBI:15377) + Tyr-Leu (CHEBI:75003) => tyrosine (CHEBI:18186) + leucine (CHEBI:25017)

Catalytic residues:
- His264 (His264 in PDB 1lml chain A, CATH 3.10.170.20): metal ligand
- His268 (His268 in PDB 1lml chain A, CATH 3.10.170.20): metal ligand
- His334 (His334 in PDB 1lml chain A, CATH 3.90.132.10): metal ligand
- Glu265 (Glu265 in PDB 1lml chain A, CATH 3.10.170.20): proton shuttle (general acid/base)

Mechanism proposal 1 (rating 3 of 3): Leishmanolysin consists of HEXXH motif which is common in all zinc metalloproteinase, so it was proposed that it shares the same mechanism as the other zinc metalloproteinases such as thermolysin. Glu265, acting in conjunction with Zn2+ ion to deprotonate and activate a water molecule. The activated water molecule acts as a nucleophile to attack the carbonyl of the peptide bond. Zn2+ stabilises the transition state by interacting with the negative charged carbonyl oxygen atom of the tetrahedral intermediate.
Step 1. 
References: Analysis of the active site and activation mechanism of the Leishmania surface metalloproteinase GP63 (PMID:8519803); The crystal structure of the Leishmania major surface proteinase leishmanolysin (gp63) (PMID:9739094)
